MNXR206406: reaction in the MetaNetX namespace

Reaction: H(+) + octadecanoate + 1-Stearoylglycerophosphoglycerol = distearoyl phosphatidylglycerol + H2O
Mass and charge balanced.
Compounds:
- H(+) (MNXM1; mnx:PROTON), H, charge 1, SMILES [H+]
- octadecanoate (MNXM236; chebi:25629), C18H35O2, charge -1, SMILES CCCCCCCCCCCCCCCCCC(=O)[O-]
- 1-Stearoylglycerophosphoglycerol (MNXM739302; chebi:169258), C24H49O9P, charge 0, SMILES CCCCCCCCCCCCCCCCCC(=O)OCC(O)COP(=O)(O)OCC(O)CO
- distearoyl phosphatidylglycerol (MNXM737492; chebi:61056), C42H83O10P, charge 0, SMILES CCCCCCCCCCCCCCCCCC(=O)OCC(COP(=O)(O)OCC(O)CO)OC(=O)CCCCCCCCCCCCCCCCC
- H2O (WATER; mnx:WATER), H2O, charge 0, SMILES [H]O[H]

The same reaction in each source database:
- VMH PLIPA2G180: Water + Phosphatidylglycerol (dioctadecanoyl, n-C18:0) => h + octadecanoate (n-C18:0) + 1-Acyl-sn-glycero-3-phosphoglycerol (n-C18:0)
